MNXR202268: pseudooxynicotine oxidase

Reaction: 4-oxo-4-(pyridin-3-yl)butanal + 2 Fe(II)-[cytochrome c] + methylamine = 2 Fe(III)-[cytochrome c] + pseudooxynicotine + H2O
Not balanced or not checked.
EC numbers: 1.4.2.3 (pseudooxynicotine oxidase)

The same reaction in each source database:
- Rhea 75351: pseudooxynicotine + 2 Fe(III)-[cytochrome c] + H2O = 4-oxo-4-(pyridin-3-yl)butanal + methylamine + 2 Fe(II)-[cytochrome c] + 2 H(+)
